Reaction: FAD + Butanoyl-CoA <-> Crotonoyl-CoA + FADH2 (SABIO-RK)

Homo sapiens: butyryl-CoA dehydrogenase (EC 1.3.8.1), ACADS (P16219). Source: Purification and properties of short chain acyl-CoA, medium chain acyl-CoA, and isovaleryl-CoA dehydrogenases from human liver (PMID 3597357).
  - FAD + Butanoyl-CoA => FADH2 + Crotonoyl-CoA; tissue liver; activated by Phenazine methosulfate
  - Butanoyl-CoA + FAD => FADH2 + Crotonoyl-CoA; tissue liver; activated by Electron-transferring flavoprotein
  - FAD + Butanoyl-CoA => FADH2 + Crotonoyl-CoA; tissue liver; activated by Phenazine methosulfate; pH 8, 32 °C; kcat/Km(Butanoyl-CoA) 1.6e+06 M^-1 s^-1, concentration(Butanoyl-CoA) 0.0001 M, kcat 20.7 s^-1, concentration(Phenazine methosulfate) 0.0015 M, concentration(unknown compound) 0.004 to 0.01 mg/ml, Km(Butanoyl-CoA) 1.29e-05 M, concentration(FAD) 0.0001 M
  - FAD + Butanoyl-CoA => Crotonoyl-CoA + FADH2; tissue liver; activated by Phenazine methosulfate; pH 8, 32 °C; concentration(FAD) 0.00025 M, Km(Phenazine methosulfate) 0.000179 M, concentration(Butanoyl-CoA) 0.0001 M
  - FAD + Butanoyl-CoA => Crotonoyl-CoA + FADH2; tissue liver; activated by Electron-transferring flavoprotein; pH 8, 32 °C; Km(Electron-transferring flavoprotein) 4.1e-06 M, concentration(Butanoyl-CoA) 0.0001 M, concentration(FAD) 0.0001 M
Homo sapiens: isovaleryl-CoA dehydrogenase (EC 1.3.8.4), IVD (P26440). Source: Purification and properties of short chain acyl-CoA, medium chain acyl-CoA, and isovaleryl-CoA dehydrogenases from human liver (PMID 3597357).
  - FAD + Butanoyl-CoA => Crotonoyl-CoA + FADH2; tissue liver; activated by Phenazine methosulfate
  - FAD + Butanoyl-CoA => Crotonoyl-CoA + FADH2; tissue liver; activated by Electron-transferring flavoprotein
  - FAD + Butanoyl-CoA => Crotonoyl-CoA + FADH2; tissue liver; activated by Phenazine methosulfate; pH 8, 32 °C; concentration(FAD) 0.0001 M, concentration(unknown compound) 0.004 to 0.01 mg/ml, kcat 2.2 s^-1, kcat/Km(Butanoyl-CoA) 9e+04 M^-1 s^-1, concentration(Butanoyl-CoA) 0.0001 M, concentration(Phenazine methosulfate) 0.0015 M, Km(Butanoyl-CoA) 2.5e-05 M
Homo sapiens: medium-chain-acyl-CoA dehydrogenase (EC 1.3.8.7), ACADM (P11310). Source: Purification and properties of short chain acyl-CoA, medium chain acyl-CoA, and isovaleryl-CoA dehydrogenases from human liver (PMID 3597357).
  - Butanoyl-CoA + FAD => FADH2 + Crotonoyl-CoA; tissue liver; activated by Phenazine methosulfate
  - FAD + Butanoyl-CoA => Crotonoyl-CoA + FADH2; tissue liver; activated by Electron-transferring flavoprotein
  - Butanoyl-CoA + FAD => FADH2 + Crotonoyl-CoA; tissue liver; activated by Electron-transferring flavoprotein
  - Butanoyl-CoA + FAD => FADH2 + Crotonoyl-CoA; tissue liver; activated by Phenazine methosulfate; pH 8, 32 °C; concentration(Butanoyl-CoA) 0.0001 M, kcat/Km(Butanoyl-CoA) 5e+04 M^-1 s^-1, concentration(unknown compound) 0.004 to 0.01 mg/ml, kcat 3.7 s^-1, concentration(Phenazine methosulfate) 0.003 M, concentration(FAD) 0.0001 M, Km(Butanoyl-CoA) 7.14e-05 M
Rattus norvegicus: butyryl-CoA dehydrogenase (EC 1.3.8.1), Acads (P15651). Source: Purification and characterization of short-chain, medium-chain, and long-chain acyl-CoA dehydrogenases from rat liver mitochondria. Isolation of the holo- and apoenzymes and conversion of the apoenzyme to the holoenzyme (PMID 3968063).
  - Butanoyl-CoA + FAD => FADH2 + Crotonoyl-CoA; tissue liver; activated by Phenazine methosulfate; pH 8, 32 °C; concentration(Phenazine methosulfate) 0.0015 M, kcat/Km(Butanoyl-CoA) 2.64e+06 M^-1 s^-1, concentration(FAD) 0.0001 M, concentration(unknown compound) 0.002 to 0.02 mg/ml, kcat 28.3 s^-1, concentration(Butanoyl-CoA) 0.0001 M, Km(Butanoyl-CoA) 1.07e-05 M
  - Butanoyl-CoA + FAD => FADH2 + Crotonoyl-CoA; tissue liver; activated by Phenazine methosulfate; pH 8, 37 °C; kcat/Km(Phenazine methosulfate) 1e+05 M^-1 s^-1, kcat 25.9 s^-1, Km(Phenazine methosulfate) 0.00027 M, concentration(Butanoyl-CoA) 0.0001 M, concentration(FAD) 1.6e-07 M
  - Butanoyl-CoA + FAD => FADH2 + Crotonoyl-CoA; tissue liver; activated by Electron-transferring flavoprotein; pH 8, 37 °C; Km(Electron-transferring flavoprotein) 3.8e-06 M, concentration(Butanoyl-CoA) 0.0001 M, kcat/Km(Electron-transferring flavoprotein) 1.39e+06 M^-1 s^-1, kcat 5.3 s^-1, concentration(FAD) 1.6e-07 M
  - Butanoyl-CoA + FAD => FADH2 + Crotonoyl-CoA; tissue liver; activated by Phenazine methosulfate; rate law Competitive product inhibition; pH 8, 32 °C; concentration(Phenazine methosulfate) 0.0015 M, Ki(Crotonoyl-CoA) 1.02e-05 M, concentration(unknown compound) 0.002 to 0.02 mg/ml, concentration(FAD) 0.0001 M, concentration(Butanoyl-CoA) 0.0001 M
Rattus norvegicus: butyryl-CoA dehydrogenase (EC 1.3.8.1), Acads (P15651). Source: Separation and properties of five distinct acyl-CoA dehydrogenases from rat liver mitochondria. Identification of a new 2-methyl branched chain acyl-CoA dehydrogenase (PMID 6401712).
  - FAD + Butanoyl-CoA => FADH2 + Crotonoyl-CoA; tissue liver; activated by Phenazine methosulfate; pH 8, 32 °C; concentration(FAD) 0.0001 M, Km(Phenazine methosulfate) 0.00027 M, concentration(Phenazine methosulfate) 6e-05 to 0.003 M, concentration(Butanoyl-CoA) 0.0001 M
Rattus norvegicus: medium-chain-acyl-CoA dehydrogenase (EC 1.3.8.7), Acadm (P08503). Source: Purification and characterization of short-chain, medium-chain, and long-chain acyl-CoA dehydrogenases from rat liver mitochondria. Isolation of the holo- and apoenzymes and conversion of the apoenzyme to the holoenzyme (PMID 3968063).
  - Butanoyl-CoA + FAD => FADH2 + Crotonoyl-CoA; tissue liver; activated by Phenazine methosulfate; pH 8, 32 °C; concentration(FAD) 0.0001 M, kcat 3.8 s^-1, concentration(Phenazine methosulfate) 0.003 M, concentration(unknown compound) 0.002 to 0.02 mg/ml, kcat/Km(Butanoyl-CoA) 2.8e+04 M^-1 s^-1, concentration(Butanoyl-CoA) 0.0001 M, Km(Butanoyl-CoA) 0.000135 M